Pathway figure: Ferroptosis induced by various flavonoids in GI cancers − Flavonoids (green orbs) exhibit anti-cancer effects by inducing ferroptosis through multiple molecular pathways
Paper: Flavonoid-mediated modulation of ferroptosis: therapeutic potential in gastrointestinal cancers. Ruqaia Shoheeduzzaman, et al. J Adv Res. 2026 Apr;82(NA). PMC13000957, F6
Text mining of the figure suggests these Homo sapiens genes: ADA, TF, LPCAT3, SLC40A1, SLC3A2, SLC7A11, SLC1A5, NCOA4, TBK1, CBR1, ATF2, TH, MAF, POR, NF2, GPX4

Caption: Mechanisms of ferroptosis induced by various flavonoids in GI cancers − Flavonoids (green orbs) exhibit anti-cancer effects by inducing ferroptosis through multiple molecular pathways. The figure illustrates the interaction between flavonoids, key regulators of ferroptosis and other components. (Green arrow – promotion/activation/upregulation of lipid peroxidation; black arrows indicate different progressing molecular pathways; upward green arrows – upregulation; downward red arrow – downregulation; red T ending lines – inhibition). Created with BioRender.com. (For interpretation of the references to colour in this figure legend, the reader is referred to the web version of this article.)
